UDP-D-xylose biosynthetic process (Mouse)
Organism: Mus musculus
Type: Gene Ontology causal activity model
Based on Reactome:R-HSA-173599

Activities:
1. UDP-glucose 6-dehydrogenase activity, enabled by Ugdh [mutant phenotype: PMID 32768525]
   UDP-alpha-D-glucose(2-) => UDP-alpha-D-glucuronate(3-)
   occurs in: cytosol [PMID 36107941]
   part of: biosynthetic process (primary output UDP-alpha-D-xylose(2-)); biosynthetic process (part of biosynthetic process (primary output UDP-alpha-D-xylose(2-)); primary output UDP-alpha-D-glucuronate(3-)) [PMID 32768525]
2. UDP-glucuronate transmembrane transporter activity
   UDP-alpha-D-glucuronate(3-) => UDP-alpha-D-glucuronate(3-)
   ends in: Golgi lumen
   part of: biosynthetic process (primary output UDP-alpha-D-xylose(2-))
   starts from: cytosol
3. UDP-glucuronate decarboxylase activity, enabled by Uxs1 [sequence orthology: PMID 11877387]
   UDP-alpha-D-glucuronate(3-) => UDP-alpha-D-xylose(2-)
   occurs in: Golgi lumen [PMID 11877387]
   part of: biosynthetic process (primary output UDP-alpha-D-xylose(2-)) [PMID 11877387]
4. UTP:glucose-1-phosphate uridylyltransferase activity, enabled by Ugp2 [mutant phenotype, sequence orthology: PMID 31820119, PMID 32286295]
   occurs in: cytosol [PMID 31820119]
   output: UDP-alpha-D-glucose(2-)
   part of: biosynthetic process (part of biosynthetic process (primary output UDP-alpha-D-xylose(2-)); primary output UDP-alpha-D-glucuronate(3-)) [PMID 32286295]

Gene products: Ugdh, Ugp2, Uxs1